Reaction: heptanedioate [side 1] = heptanedioate [side 2]
Mass and charge balanced. Transport between compartments.
Compounds:
- heptanedioate (MNXM2555; chebi:36165), C7H10O4, charge -2, SMILES O=C([O-])CCCCCC(=O)[O-]

The same reaction in each source database:
- BiGG: Pimelate [model boundary] = Pimelate [extracellular]
- BiGG: Pimelate [cytosol] = Pimelate [extracellular]
- ModelSEED: Pimelate [outside] = Pimelate [inside]
- VMH: Pimelate [extracellular] => Pimelate [periplasm]
- VMH: Pimelate [extracellular] => Pimelate [cytosol]
- VMH: Pimelate [periplasm] => Pimelate [cytosol]

Names: EX pime LPAREN e RPAREN; Transport of pimelic acid, extracellular; EX_pime_e; Transport of pimelic acid; U226; pimelatetransportviadiffusion-reversible

Source identifiers: BiGG EX_pime_e, BiGG PIMEtr, ModelSEED rxn10979, VMH PIMEtex, VMH PIMEtr, VMH PIMEtrpp
MetaNetX MNXR102846
